Toll Pathway of Drosophila Signaling Pathway (SBML model, repository sybila/biodivine-boolean-models)

Publication: PMID 23868318

A limited number of signalling pathways are involved in the specification of cell fate during the development of all animals. Several of these pathways were originally identified in Drosophila. To clarify their roles, and possible cross-talk, we have built a logical model for the nine key signalling pathways recurrently used in metazoan development. In each case, we considered the associated ligands, receptors, signal transducers, modulators, and transcription factors reported in the literature. Implemented using the logical modelling software GINsim, the resulting models qualitatively recapitulate the main characteristics of each pathway, in wild type as well as in various mutant situations (e.g. loss-of-function or gain-of-function). These models constitute pluggable modules that can be used to assemble comprehensive models of complex developmental processes. Moreover, these models of Drosophila pathways could serve as scaffolds for more complicated models of orthologous mammalian pathways. Comprehensive model annotations and GINsim files are provided for each of the nine considered pathways.

Compartments: extracellular; cytosol

Species
- Slmb: symbol S_4; in extracellular; fixed. F-box protein Supernumary limbs (SLMB) UniProt ID: Q9VDE3 Gene Name: slmb Gene ID: 42504
- Nec: symbol S_7; in extracellular; fixed. necrotic (Nec) gene codes for the serine protease inhibitor (Serpin) SPN43Ac UniProt ID: Q6V6F8 Gene Name: nec
- MyD88: symbol S_1; in cytosol; initial 0; levels 0-1. adaptor protein UniProt ID: Q7K105
- Spz: symbol S_2; in cytosol; initial 0; levels 0-1. Protein spaetzle of the Toll pathway ligand UniProt ID: P48607
- Tube: symbol S_3; in cytosol; initial 0; levels 0-1. Tube adaptor protein UniProt ID: P22812 Gene Name: tub Gene ID: 40554
- Pelle: symbol S_5; in cytosol; initial 0; levels 0-1. Pelle is a serine, threonine kinase. UniProt ID: Q05652 Gene Name: pll Gene ID: 432
- Toll: symbol S_6; in cytosol; initial 0; levels 0-1. Drosophila Toll receptor family Gene Name: TI Gene ID: 43222
- Cactus: symbol S_8; in cytosol; initial 0; levels 0-1. a IkB factor Cactus UniProt ID: Q03017 Gene Name: cact Gene ID: 34969
- Dif: symbol S_9; in cytosol; initial 0; levels 0-1. dorsal-related immune responsive gene UniProt ID: P98149 Gene Name: Dif Gene ID: 35
- Dorsal: symbol S_10; in cytosol; initial 0; levels 0-1. embryonic polarity proteindorsal
- Targets: symbol S_11; in cytosol; initial 0; levels 0-1. Target nodes from the paper [1]

Logical rules
- MyD88: level 1 if S_6 = 1; otherwise 0
   inputs: Toll (activates)
   Toll activates MyD88 [1, 2, 3, 4].
- Spz: level 1 if not (S_7 = 1); otherwise 0
   inputs: Nec (inhibits)
   Nec inhibits Spz [1]
- Tube: level 1 if S_1 = 1; otherwise 0
   inputs: MyD88 (activates)
   MyD88 positively regulates Tube [1]
- Pelle: level 1 if S_3 = 1; otherwise 0
   inputs: Tube (activates)
   Tube activates Pelle [1, 2, 3].
- Toll: level 1 if S_2 = 1; otherwise 0
   inputs: Spz (activates)
   Spz activates Toll [1]
- Cactus: level 1 if not (S_5 = 1 and S_4 = 1); otherwise 0
   inputs: Pelle (inhibits), Slmb (activates)
   Pelle and Slmb inhibit Cactus [1, 2, 3].
- Dif: level 1 if not (S_8 = 1); otherwise 0
   inputs: Cactus (inhibits)
   Cactus inhibits Dif [1, 2, 3].
- Dorsal: level 1 if not (S_8 = 1); otherwise 0
   inputs: Cactus (inhibits)
   Cactus inhibits Dorsal [1]
- Targets: level 1 if S_10 = 1 or S_9 = 1; otherwise 0
   inputs: Dorsal (activates), Dif (activates)
   Dif activates the Target nodes [1]. Dorsal activates the Target nodes [1]